Caption: IGF-I-induced activation of PI 3-kinase/AKT and MAPK pathways in VSMCs. VSMCs maintained in HG conditions upon IGF-I stimulation show enhanced activation of the MAPK and PI3K/AKT pathways leading to increased proliferation and migration compared with cells grown in NG. IGF-I-stimulated Shc mediates activation of MAPK via Grb2-Sos binding. In HG conditions Shc-mediated, Grb2-associated p85 recruitment to SHPS-1 activates the PI3K/AKT pathway increasing VSMC proliferation and migration in response to IGF-I stimulation.
Paper: Insulin-like Growth Factor-I Stimulates Shc-dependent  Phosphatidylinositol 3-Kinase Activation via Grb2-associated p85 in Vascular  Smooth Muscle Cells. Yashwanth Radhakrishnan, et al. J Biol Chem. 2008 Jun 13;283(24):16320-16331. PMC2423238, F6
Pathway figure: IGF-I-induced activation of PI 3-kinase/AKT and MAPK pathways in  VSMCs
